Pathway figure: Phenylpropanoid biosynthesis metabolic pathway under salt stress conditions
Paper: Transcriptome Analysis of the Salt-Treated Actinidia deliciosa (A. Chev.) C. F. Liang and A. R. Ferguson Plantlets. Jiexin Wu, et al. Curr Issues Mol Biol. 2023 May;45(5). PMC10217562, F6

Caption: Phenylpropanoid biosynthesis metabolic pathway under salt stress conditions. Red box, up-regulated genes; green box, down-regulated genes; black box, no change in expression level compared to control. White in the box, no expression detected; blue, expression detected.
